ABA biosynthesis, transport, and signaling
Auxin-Abscisic Acid Interactions in Plant Growth and Development. Ryan J. Emenecker, et al. Biomolecules. 2020 Feb;10(2):281. PMC7072425, F2

ABA biosynthesis, transport, and signaling. (A) ABA biosynthesis. ABA biosynthesis begins with isoprenoids derived from the plastidic methyl-D-erythritol-4-phosphate (MEP) pathway, ultimately leading to the carotenoid zeaxanthin. Zeaxanthin then feeds into the ABA biosynthetic pathway. (B) ABA transport. Direction of ABA transport for each of the transporters is indicated by the arrow through the transporter. ABCG22 is listed with a question mark due to it currently not being directly shown to transport ABA but was included due to evidence suggesting that it is involved in ABA transport. Similarly, multiple NRT1/PTR (NPF) family transporters are simply designated as “NPFs?” due to their current standing as possibly involved, but no direct evidence with the exception of NRT1.2 (also known as NPF4.6) has been provided for their involvement in ABA transport. (C) ABA signaling. In the absence of ABA (top), the PP2C protein phosphatases interact with and represses the SnRK2 kinases through dephosphorylation. However, in the presence of ABA (bottom), PYR/PYL/RCAR ABA receptors inhibit the PP2Cs, relieving SnRK2 kinases from repression. This leads to SnRK2 phosphorylation and activation, allowing SnRK2s to phosphorylate downstream targets such as the ABRE-binding factors (ABFs) transcription factors.

Candidate Homo sapiens genes, from OCR of the figure and alias matching: WDTC1
